Upregulation, growth arrest and DNA-damage-inducible beta a leads to Decrease, Proliferating Cell Nuclear Antigen
Key event relationship 3584, AOP-Wiki
Upstream event: Upregulation, growth arrest and DNA-damage-inducible beta a
Downstream event: Decrease, Proliferating Cell Nuclear Antigen

Part of:
- DBDPE-induced DNA damage increase in liver leading to Non-alcoholic fatty liver disease via liver steatosis and inhibition of regeneration (AOP 591)